MNXR156041: Enoyl-[acyl-carrier-protein] reductase (NADH) (n-C20-:0)

Reaction: Trans-veg-2-enoyl-ACP + NADPH = Veganoyl-ACP + NADP(+)
Not balanced or not checked.
Compounds:
- Trans-veg-2-enoyl-ACP (MNXM1094331; biggM:tvegeACP)
- NADPH (MNXM738702; chebi:57783), C21H26N7O17P3, charge -4, SMILES NC(=O)C1=CN([C@@H]2O[C@H](COP(=O)([O-])OP(=O)([O-])OC[C@H]3O[C@@H](N4C=NC5=C4N=CN=C5N)[C@H](OP(=O)([O-])[O-])[C@@H]3O)[C@@H](O)[C@H]2O)C=CC1
- Veganoyl-ACP (MNXM1094431; biggM:vegACP)
- NADP(+) (MNXM5; chebi:58349), C21H25N7O17P3, charge -3, SMILES NC(=O)C1=CC=C[N+]([C@@H]2O[C@H](COP(=O)([O-])OP(=O)([O-])OC[C@H]3O[C@@H](N4C=NC5=C4N=CN=C5N)[C@H](OP(=O)([O-])[O-])[C@@H]3O)[C@@H](O)[C@H]2O)=C1

The same reaction in each source database:
- BiGG EAR200x (Enoyl-[acyl-carrier-protein] reductase (NADH) (n-C20-:0)): Nicotinamide adenine dinucleotide phosphate + Veganoyl-ACP = H+ + Nicotinamide adenine dinucleotide phosphate - reduced + Trans-veg-2-enoyl-ACP
